Equation: loganin + reduced [NADPH--hemoprotein reductase] + O2 = secologanin + oxidized [NADPH--hemoprotein reductase] + 2 H2O + H(+)
Left side:
- loganin: CHEBI:15771; formula C17H26O10, charge 0; SMILES COC(=O)C1=CO[C@@H](O[C@@H]2O[C@H](CO)[C@@H](O)[C@H](O)[C@H]2O)[C@@H]2[C@@H](C)[C@@H](O)C[C@H]12
- reduced [NADPH--hemoprotein reductase]: GENERIC:11964; reactive part FMNH2 (CHEBI:57618)
- O2 [dioxygen]: CHEBI:15379; formula O2, charge 0; SMILES O=O
Right side:
- secologanin [(−)-secologanin]: CHEBI:18002; formula C17H24O10, charge 0; SMILES C=C[C@H]1[C@H](O[C@@H]2O[C@H](CO)[C@@H](O)[C@H](O)[C@H]2O)OC=C(C(=O)OC)[C@H]1CC=O
- oxidized [NADPH--hemoprotein reductase]: GENERIC:11965; reactive part FMN (CHEBI:58210)
- H(+) [hydron]: CHEBI:15378; formula H, charge 1; SMILES [H+]
- 2 x H2O [water]: CHEBI:15377; formula H2O, charge 0; SMILES O
Reaction SMILES (left to right): [H][C@]12[C@H](O[C@@H]3O[C@H](CO)[C@@H](O)[C@H](O)[C@H]3O)OC=C(C(=O)OC)[C@@]1([H])C[C@H](O)[C@@H]2C.CC1=C(C)C=C2C(=C1)NC1=C(NC(=O)NC1=O)N2C[C@H](O)[C@H](O)[C@H](O)COP(=O)([O-])[O-].O=O>>C=C[C@H]1[C@H](O[C@@H]2O[C@H](CO)[C@@H](O)[C@H](O)[C@H]2O)OC=C(C(=O)OC)[C@H]1CC=O.CC1=C(C)C=C2C(=C1)/N=C1/C(=O)[N-]C(=O)N=C1N2C[C@H](O)[C@H](O)[C@H](O)COP(=O)([O-])[O-].[H]O[H].[H]O[H].[H+]
Status: approved, chemically balanced.

Enzymes curated in Swiss-Prot (2 proteins, 1 organisms):
- Catharanthus roseus (Madagascar periwinkle) (Vinca rosea): SLS1 (Q05047; physiological direction left-to-right; experimental; PMID:11135113, PMID:26285573); SLS2 (U5NDT8; physiological direction left-to-right; experimental; PMID:24104568, PMID:26285573)

Literature: PMID:10656401, PMID:11135113

Enzyme classification: EC 1.14.19.62, secologanin synthase
Gene Ontology function: GO:0050616 secologanin synthase activity
Cross-references: MetaCyc 1.3.3.9-RXN; KEGG R03555
Rhea entry RHEA:20585.
